A KEGG ortholog group

Diseases
- Dentici-Novelli neurodevelopmental syndrome (H02659)

Functional classification
- KEGG Orthology (KO) > Brite Hierarchies > Protein families: genetic information processing > Transcription factors
- Transcription factors > Eukaryotic type > Zinc finger > Cys2His2 others

The ortholog described above: zinc finger protein 526/574
KEGG ortholog K26978
Symbol: ZNF526_574

Genes in model organisms
- Homo sapiens (human): ZNF526, ZNF574
- Mus musculus (house mouse): Zfp526, Zfp574
- Rattus norvegicus (rat): Zfp574, Zfp526
- Danio rerio (zebrafish): znf526

References
- Dentici ML et al. Biallelic variants in ZNF526 cause a severe neurodevelopmental disorder with microcephaly, bilateral cataract, epilepsy and simplified gyration. J Med Genet 59:262-269 (2022) doi:10.1136/jmedgenet-2020-107430
